Caption: Hypothesized pathways to produce DHA in T. lutea. Numbers in boxes correspond to final mean AE value, and number in the yellow box is the mean value of ratio of the two surrounding fatty acids. The triangles symbolize the desaturases (front-end in yellow and methyl-end in purple), the circles the enzymes involved in PKS pathway (KR: 3-ketoacyl synthase, KS: 3-ketoacyl-ACP-reductase, DH: dehydrase, 2.2I/2.3I: 2-trans, 2-cis or 2-trans, 3-cis isomerases, ER: enoyl-reductase), and the squares the elongases.
Paper: A 13CO2 Enrichment Experiment to Study the Synthesis Pathways of Polyunsaturated Fatty Acids of the Haptophyte Tisochrysis lutea. Marine Remize, et al. Mar Drugs. 2022 Jan;20(1):22. PMC8779623, F10
Pathway figure: 13CO2 Enrichment Experiment to Study the Synthesis Pathways of Polyunsaturated Fatty Acids of the Haptophyte Tisochrysis lutea
